# SYK

Organism: Bos taurus
Source: iPTMnet
Note: the organism is that of the substrates

Substrates (phosphorylation sites) (1):
- PLCG1 (phospholipase C gamma 1): Y771 (UniProt); PMID 1689310
